SynGO synapse annotation of Ston2
GO-CAM causal activity model. Organism: Rattus norvegicus.
Rationale: Consistent with their direct physical association, stonin 2 and synaptotagmin 1 were colocalized at synapses in cultured rat cortical neurons (Figure 1B). The presynaptic distribution of stonin 2 at synaptotagmin 1-immunopositive sites was even more apparent in primary neurons transfected with EGFP-stonin 2.. Experimental description: Legend to figure 1, "Consistent with their direct physical association, stonin 2 and synaptotagmin 1 were colocalized at synapses in cultured rat cortical neurons (Figure 1B)". 17/11/2017 Pim - The species of the stonin 2 protein is not explicitly stated in the paper. Authors were contacted ([e-mail address], dd. 17/11/2017). Authors replied: Dear Pim, In the study you refer to we used human Stonin 2 cDNA. Sorry for this omission. Sincerely, Volker - Annotation to rat was made for the endogenous protein addressed by the antibody.

Annotated activities:
1. activity of Ston2 [cell-based assay, confocal microscopy, direct assay, immunodetection assay, over expression analysis: PMID 16459302]
   occurs in: presynapse (part of neocortex) [PMID 16459302]

Gene products: Ston2